# small nucleolar RNA SNORA29
KEGG ortholog K28399
Symbol: SNORA29, ACA29

[Genes in model organisms]
* Homo sapiens (human): SNORA29
